Organism: Homo sapiens
Source: miRTarBase
Content: experimentally tested microRNA to target interactions; genes are those of the organism named

Repressed targets with strong evidence (3):
- PKM (pyruvate kinase M1/2): Immunocytochemistry, Immunoprecipitaion, Luciferase reporter assay, Microarray, qRT-PCR, Western blot; PMID 26176628
- SOX4 (SRY-box transcription factor 4): Luciferase reporter assay, Western blot; PMID 28412032
- TCF4 (transcription factor 4): Luciferase reporter assay, Western blotting, qRT-PCR (site ACUUCCUUAACAGCUGUAUUAUC//CCAUACUCAUUUCAAGUAUUAUA); PMID 37969834

Weak evidence from HITS-CLIP, PMID 19536157 (1):
- VTA1 (vesicle trafficking 1)

Weak evidence from HITS-CLIP, PMID 21572407 (9):
ADD2, BACH2, CNTNAP5, CREBRF, CXCL5, HHIP, MFAP5, SIK3, SVIP

Weak evidence from HITS-CLIP, PMID 23313552 (5):
- EPDR1 (ependymin related 1)
- LAMP3 (lysosome associated membrane protein 3)
- RBMXL1 (RBMX like 1)
- SHOC2 (SHOC2 leucine rich repeat scaffold protein)
- STX16 (syntaxin 16)

Weak evidence from HITS-CLIP, PMID 23824327 (5):
ARHGAP6 BTBD9 DTHD1 INO80D PPP4R2

Weak evidence from HITS-CLIP, PMID 24374217 (7):
- ARL2BP (ARF like GTPase 2 binding protein)
- HSPA13 (heat shock protein family A (Hsp70) member 13)
- KLHL28 (kelch like family member 28)
- LSAMP (limbic system associated membrane protein)
- NAP1L2 (nucleosome assembly protein 1 like 2)
- NIPBL (NIPBL cohesin loading factor)
- PPP3R1 (protein phosphatase 3 regulatory subunit B, alpha)

Weak evidence from HITS-CLIP, PMID 27418678 (3):
- ACTC1 (actin alpha cardiac muscle 1)
- ETFDH (electron transfer flavoprotein dehydrogenase)
- NRP2 (neuropilin 2)

Weak evidence from PAR-CLIP, PMID 20371350 (11):
- ACVR2B (activin A receptor type 2B)
- ADD3 (adducin 3)
- CCDC80 (coiled-coil domain containing 80)
- KCNC4 (potassium voltage-gated channel subfamily C member 4)
- MYLIP (myosin regulatory light chain interacting protein)
- NHS (NHS actin remodeling regulator)
- NR3C1 (nuclear receptor subfamily 3 group C member 1)
- PANK3 (pantothenate kinase 3)
- RPS17 (ribosomal protein S17)
- TRMT112 (tRNA methyltransferase activator subunit 11-2)
- YTHDF1 (YTH N6-methyladenosine RNA binding protein F1)

Weak evidence from PAR-CLIP, PMID 21572407 (44):
ACSM2B ANGPTL3 BOLA3 C8orf33 CA8 DDX52 DSN1 DUSP8 FKBP1A GIMAP4 GNL3 HSBP1 KLRC3 KYAT3 LHFPL2 LIN28B LNPK LUZP2 MAP3K21 MBNL2 OCRL PARP15 PDE12 PIGW PITX2
PMEPA1 RAC1 RAP1B SDHD SLC35D4 SPC25 SPIRE1 TACC1 TFDP1 TTC8 UBE3A VGLL2 WWTR1 XKR4 XKR9 YOD1 ZCCHC9 ZNF383 ZNF681

Weak evidence from PAR-CLIP, PMID 22012620 (12):
- ETNK1 (ethanolamine kinase 1)
- MAPK7 (mitogen-activated protein kinase 7)
- PAK2 (p21 (RAC1) activated kinase 2)
- PARD6B (par-6 family cell polarity regulator beta)
- RAB32 (RAB32, member RAS oncogene family)
- RAB8B (RAB8B, member RAS oncogene family)
- SHISA9 (shisa family member 9)
- SLC9A4 (solute carrier family 9 member A4)
- TBC1D15 (TBC1 domain family member 15)
- TMTC1 (transmembrane O-mannosyltransferase targeting cadherins 1)
- UST (uronyl 2-sulfotransferase)
- ZNF148 (zinc finger protein 148)

Weak evidence from PAR-CLIP, PMID 22100165 (7):
- ABCG2 (ATP binding cassette subfamily G member 2 (JR blood group))
- ACSL4 (acyl-CoA synthetase long chain family member 4)
- CDC14B (cell division cycle 14B)
- NUP42 (nucleoporin 42)
- PPP4R1L (protein phosphatase 4 regulatory subunit 1 like (pseudogene))
- TRPS1 (transcriptional repressor GATA binding 1)
- ZNF621 (zinc finger protein 621)

Weak evidence from PAR-CLIP, PMID 23446348 (32):
ZFHX4 TNFSF9 NPM3 ABHD18 ATXN1 ZER1 DDX55 PAFAH1B2 TRIM35 PITPNC1 ZDHHC5 PHACTR2 CYP4F11 SLC25A27 ABCF1 SYP EMC7 TUBB2A KLHL9 SCAF4 MYBPC1 TRIM2 SP1 HOXA11 H3C2
VEGFA FZD5 PRKCD RC3H1 GSK3B CAMSAP2 ZBED3

Weak evidence from PAR-CLIP, PMID 23592263 (11):
- BTBD3 (BTB domain containing 3)
- CALM2 (calmodulin 2)
- CNBP (CCHC-type zinc finger nucleic acid binding protein)
- FXN (frataxin)
- LINC02872 (long independently transcribed non-coding RNA 2872)
- MIER3 (MIER family member 3)
- NUS1 (NUS1 dehydrodolichyl diphosphate synthase subunit)
- PDK3 (pyruvate dehydrogenase kinase 3)
- SKI (SKI proto-oncogene)
- SLC35F5 (solute carrier family 35 member F5)
- SLC38A1 (solute carrier family 38 member 1)

Weak evidence from PAR-CLIP, PMID 24398324 (8):
AVPR1A, BAG4, CCND1, FZD6, PLCG1, QKI, TNRC6A, ZMAT3

Weak evidence from PAR-CLIP, PMID 26701625 (3):
- MLX (MAX dimerization protein MLX)
- NPLOC4 (NPL4 homolog, ubiquitin recognition factor)
- TUBB (tubulin beta class I)

Weak evidence from PAR-CLIP, PMID 27292025 (3):
NBPF11, OSTM1, TPR

microRNA: hsa-miR-369-3p
